Operon: Pyrimidine Biosynthesis Inactivation (SMP0002273, PW002341)

Organism: Escherichia coli
Category: Metabolite Pathway / Signaling

Summary
The pyrimidine biosynthesis operon consists of the genes pyrB and pyrI. This is a bicistronic operon. The operon transcription is negatively regulated by the intracellular levels of UTP. The higher the UTP levels, the less expression of the operon. High concentrations of UTP indicate sufficient pyrimidine levels hence UTP binds to the regulatory subunit of ATCase ( catalyzes the first committed step in pyrimidine biosynthesis), resulting in a conformational change and reduced activity. High UTP levels also repress the transcription of this operon through the pyrl regulatory protein, which binds to the promoter region of the pyr operon, preventing RNA polymerase from binding and initiating transcription.

References
PMID 6300835, PMID 6302686, PMID 2459698, PMID 3912513, PMID 6364131, PMID 7610040, PMID 6266829, PMID 8265357, PMID 9278503, PMID 6379605, PMID 2235479, PMID 323055, PMID 6287430, PMID 6278450, PMID 6269063, PMID 16738553